Relations of Homo sapiens N-acylsphinganine in Recon X, through Pathway Commons
Pathway Commons derived these pairs by rule from the database's reactions. Any PMIDs belong to those reactions, and may not test the pair.

N-acylsphinganine is produced from sphinganine(1+).
N-acylsphinganine is used to produce N-acylsphingosine [PMID 8449895, 9188692, 10722759, 10880336, 11937514].
N-acylsphinganine reacts with FAD [PMID 9188692].